Sulindac
organism not stated, Comparative Toxicogenomics Database, MeSH D013467

Sulindac results in increased expression of mRNA:
- SAT1 (PMID 16262603)

Interactions in context:
- Sulindac inhibits the reaction [TNF protein results in decreased expression of NFKBIA protein] (PMID 10480951)
